OptFlux repository model iCyh755: C4 photosynthetic carbon assimilation cycle, NAD-ME type
Organism: an organism that the file does not name
2 reactions.
The model file names no subsystems; reactions are grouped by the subsystem or pathway that their identifiers have in BiGG, VMH, KEGG or MetaCyc, so a group may be only a fragment of its pathway.

- L-Alanine [extracellular] <-> L-Alanine [periplasm]. L-alanine transport via diffusion (extracellular to periplasm), no gene assigned.
- L-Aspartate [extracellular] <-> L-Aspartate [periplasm]. L-aspartate transport via diffusion (extracellular to periplasm), no gene assigned.